Pathway figure: Gene expression patterns through oral squamous cell carcinoma development: PD-L1 expression in primary tumor and circulating tumor cells
Paper: Gene expression patterns through oral squamous cell carcinoma development: PD-L1 expression in primary tumor and circulating tumor cells. Joao Paulo Oliveira-Costa, et al. Oncotarget. 2015 Aug 28;6(25):20902-20920. PMC4673238, F5
Text mining of the figure suggests these Homo sapiens genes: TEC, FYN, LCK, GRB2, CBL, ITK, LAT, GRP, JUN
Text mining of the figure suggests these Mus musculus genes: Tec, Fyn, Lck, Grb2, Cbl, Itk, Lat, ras, Grp, Jun

Caption: Up- and down-regulated genes in red and green, respectively
